SPRED1 (Homo sapiens): relations recorded in PhosphoSitePlus

SPRED1 has its phosphorylation controlled by EGFR [PMID 25159151, 32697994].